Relations of Homo sapiens DNAH9 in Comparative Toxicogenomics Database, through Pathway Commons
This database curates links between chemicals and genes. Its gene-to-gene pairs are inferred by rule, often only because both genes are linked to the same chemical, so the cited papers may not show a direct effect.

DNAH9 has its state changed by CXCL8 [PMID 25435355, 28238931]; HSPA1A [PMID 25435355, 31730894].
DNAH9 is affected by CGP 52608 [PMID 28238834]; aflatoxin B1 [PMID 30157460]; arsenite(3-) [PMID 23974009]; benzo[a]pyrene [PMID 25435355, 27901495]; benzo[e]pyrene [PMID 30157460]; coumarin [PMID 35688186]; lead(0) [PMID 31636367]; methapyrilene [PMID 30157460]; nickel sulfate [PMID 18651567]; testosterone [PMID 33359661]; valproic acid [PMID 23179753, 27188386].
DNAH9 is in a complex with RORA.